D-glucose 6-sulfate sulfohydrolase
KEGG reaction R00534

Equation:
D-Glucose 6-sulfate + H2O <=> D-Glucose + Sulfate

Compounds:
  H2O (C00001, H2O)
  D-Glucose (C00031, C6H12O6)
  Sulfate (C00059, H2SO4)
  D-Glucose 6-sulfate (C02827, C6H12O9S)

Substrate-product pairs:
  D-Glucose / D-Glucose 6-sulfate (RC00134)

Enzymes:
  glycosulfatase (EC 3.1.6.3)

Cross-references:
  RHEA: 19148
